Regulated entity: TRPC3
Type: protein
Organism: Homo sapiens
Identifier: Q13507
Protein name: Short transient receptor potential channel 3

Curated causal relations that act on it:
1. PRKCA (Protein kinase C alpha type) down-regulates TRPC3 by phosphorylation at Ser703 (SLVPSPKsFVYFIMR).
  Evidence (PMID 16331690; Homo sapiens): There are two known phosphorylation-mediated inactivation mechanisms for trpc3 channels. Protein kinase g (pkg) inactivates trpc3 by direct phosphorylation on thr-11 and ser-263 of the trpc3 proteins, and protein kinase c (pkc) inactivates trpc3 by phosphorylation on ser-712.
  Evidence (PMID 15533987; Homo sapiens, kidney): There are two known phosphorylation-mediated inactivation mechanisms for trpc3 channels. Protein kinase g (pkg) inactivates trpc3 by direct phosphorylation on thr-11 and ser-263 of the trpc3 proteins, and protein kinase c (pkc) inactivates trpc3 by phosphorylation on ser-712.
2. PRKG1 (cGMP-dependent protein kinase 1) down-regulates TRPC3 by phosphorylation at Ser251 (KNDYRKLsMQCKDFV).
  Evidence (PMID 16331690; Homo sapiens; The effect has been demonstrated using Q13507-3): The present study demonstrates that human trpc3 expressed in hek293 cells forms store-operated ca2+ influx channels, the activity of which is inhibited by pkg. The inhibition is due to a direct phosphorylation of pkg on trpc3 channels at position t11 and s263.
  Evidence (PMID 16331690; Homo sapiens): There are two known phosphorylation-mediated inactivation mechanisms for trpc3 channels. Protein kinase g (pkg) inactivates trpc3 by direct phosphorylation on thr-11 and ser-263 of the trpc3 proteins, and protein kinase c (pkc) inactivates trpc3 by phosphorylation on ser-712.
  Evidence (PMID 14983059; Homo sapiens, HEK-293 cell): There are two known phosphorylation-mediated inactivation mechanisms for trpc3 channels. Protein kinase g (pkg) inactivates trpc3 by direct phosphorylation on thr-11 and ser-263 of the trpc3 proteins, and protein kinase c (pkc) inactivates trpc3 by phosphorylation on ser-712.